Organism: Homo sapiens
Source: HTRIdb
Content: experimentally verified transcription factor binding to human genes, grouped by technique and paper

Electrophoretic Mobility Shift Assay, PMID 11076940 (1):
ACACB

Transcription factor: MYF6 (myogenic factor 6)
